A biochemical reaction

## Equation
N(alpha)-Acetyl-L-2,4-diaminobutyrate + H2O <=> L-2,4-Diaminobutanoate + Acetate

## Compounds
* H2O (C00001, H2O)
* Acetate (C00033, C2H4O2)
* L-2,4-Diaminobutanoate (C03283, C4H10N2O2)
* N(alpha)-Acetyl-L-2,4-diaminobutyrate (C19929, C6H12N2O3)

## Substrate-product pairs
* L-2,4-Diaminobutanoate / N(alpha)-Acetyl-L-2,4-diaminobutyrate (RC00064)
* Acetate / N(alpha)-Acetyl-L-2,4-diaminobutyrate (RC00300)

## Pathways
* Glycine, serine and threonine metabolism (map00260)
* Metabolic pathways (map01100)
* Microbial metabolism in diverse environments (map01120)

## Modules
* Ectoine degradation, ectoine => aspartate (M00919)

This reaction is N2-acetyl-L-2,4-diaminobutanoate amidohydrolase.
KEGG reaction R09801

## Enzymes
* N2-acetyl-L-2,4-diaminobutanoate deacetylase (EC 3.5.1.125)

## Orthologs
* N2-acetyl-L-2,4-diaminobutanoate deacetylase (doeB, K15784)

## Comment
* N-alpha-acetyl-L-2,4-diaminobutyrate deacetylase

## Cross-references
* RHEA: 40954
